Spg21 mouse PMID:20661613
Organism: Mus musculus
Type: Gene Ontology causal activity model

Activities:
1. activity of Spg21 [PMID 20661613]
   occurs in: hindlimb [PMID 20661613]
   is causally upstream of or within limb development [PMID 20661613]

2. activity of Spg21 [PMID 20661613]
   occurs in: cerebral cortex neuron [PMID 20661613]
   is causally upstream of or within collateral sprouting [PMID 20661613]

Gene products: Spg21